Type: chemical
Organism: Homo sapiens

Targets:
[this chemical] increases the expression of MDK (indirect). PMID 21632553
[this chemical] down-regulates the activity of RRM1 by chemical inhibition. PMID 2233693
[this chemical] down-regulates the activity of RRM2 by chemical inhibition. PMID 2233693
[this chemical] down-regulates the activity of TYMS by chemical inhibition. PMID 25562513

Regulator: gemcitabine
Identifier: CHEBI:175901